A KEGG ortholog group

Functional classification
- KEGG Orthology (KO) > Brite Hierarchies > Protein families: metabolism > Cytochrome P450
- Cytochrome P450 > Cytochrome P450, plant type > CYP72 family

This ortholog is cytochrome P450 family 72 subfamily C1.
KEGG ortholog K15638
Symbol: CYP72C1, SOB7

Genes in model organisms
- Arabidopsis thaliana (thale cress): CYP72C1

Cross-references
- GO: 0090411

References
- Thornton LE et al. Arabidopsis CYP72C1 is an atypical cytochrome P450 that inactivates brassinosteroids. Plant Mol Biol 74:167-81 (2010) PMID:20669042
- Turk EM et al. BAS1 and SOB7 act redundantly to modulate Arabidopsis photomorphogenesis via unique brassinosteroid inactivation mechanisms. Plant J 42:23-34 (2005) PMID:15773851
